Pathway: L-lysine biosynthesis via DAP pathway
Organism: Pelobacter propionicus (strain DSM 2379 / NBRC 103807 / OttBd1)

Class: Amino-acid biosynthesis

Sub-pathway: (S)-tetrahydrodipicolinate from L-aspartate
Step 3 of 4: 4-hydroxy-tetrahydrodipicolinate synthase, gene dapA (Ppro_3063), UniProt A1ATI8, EC 4.3.3.7
  L-aspartate 4-semialdehyde + pyruvate = (2S,4S)-4-hydroxy-2,3,4,5-tetrahydrodipicolinate + H2O + H(+) [RHEA:34171]
  Location: Cytoplasm
  Function: Catalyzes the condensation of (S)-aspartate-beta-semialdehyde [(S)-ASA] and pyruvate to 4-hydroxy-tetrahydrodipicolinate (HTPA).
  Evidence for the pathway: by sequence model
Step 4 of 4: 4-hydroxy-tetrahydrodipicolinate reductase, gene dapB (Ppro_3062), UniProt A1ATI7, EC 1.17.1.8
  (S)-2,3,4,5-tetrahydrodipicolinate + NAD(+) + H2O = (2S,4S)-4-hydroxy-2,3,4,5-tetrahydrodipicolinate + NADH + H(+) [RHEA:35323]
  (S)-2,3,4,5-tetrahydrodipicolinate + NADP(+) + H2O = (2S,4S)-4-hydroxy-2,3,4,5-tetrahydrodipicolinate + NADPH + H(+) [RHEA:35331]
  Location: Cytoplasm
  Evidence for the pathway: by sequence model

Sub-pathway: LL-2,6-diaminopimelate from (S)-tetrahydrodipicolinate (aminotransferase route)
Step 1 of 1: LL-diaminopimelate aminotransferase, gene dapL (Ppro_3061), UniProt A1ATI6, EC 2.6.1.83
  (2S,6S)-2,6-diaminopimelate + 2-oxoglutarate = (S)-2,3,4,5-tetrahydrodipicolinate + L-glutamate + H2O + H(+) [RHEA:23988]
  Cofactors: pyridoxal 5'-phosphate
  Function: Involved in the synthesis of meso-diaminopimelate (m-DAP or DL-DAP), required for both lysine and peptidoglycan biosynthesis. Catalyzes the direct conversion of tetrahydrodipicolinate to LL-diaminopimelate.
  Evidence for the pathway: by sequence model
